Reaction class: O1b-O2a:*-C1a:N1y-N1y
KEGG reaction class RC03543 (atom-type changes at the reaction centre, the different atoms and the matched atoms)

Substrate-product pairs:
- Glandicoline B / Meleagrin
- N1-Hydroxy-roquefortine C / Roquefortine F

Reactions:
- Glandicoline B + S-Adenosyl-L-methionine <=> Meleagrin + S-Adenosyl-L-homocysteine (R12443)
- N1-Hydroxy-roquefortine C + S-Adenosyl-L-methionine <=> Roquefortine F + S-Adenosyl-L-homocysteine (R12447)

Pathways:
- Staurosporine biosynthesis (rn00404)
- Biosynthesis of secondary metabolites (rn01110)

Orthologs:
- glandicoline B O-methyltransferase [EC:2.1.1.-] (K23891)
